Organism: Mus musculus
Source: TRRUST v2
Content: regulatory links found by sentence-based text mining and checked by hand

Targets, direction not stated (1):
- Kif26b (kinesin family member 26B): PMID 22768111

Transcription factor: Sall1 (spalt like transcription factor 1)
